# 3-dimethylallyl-4-hydroxybenzoate:3-amino-4,7-dihydroxycoumarin ligase (AMP-forming)
KEGG reaction R10453

[Equation]
ATP + 3-Dimethylallyl-4-hydroxybenzoate + 3-Amino-4,7-dihydroxycoumarin <=> AMP + Diphosphate + 8-Demethylnovobiocic acid

[Compounds]
ATP (C00002, C10H16N5O13P3)
Diphosphate (C00013, H4P2O7)
AMP (C00020, C10H14N5O7P)
3-Dimethylallyl-4-hydroxybenzoate (C12458, C12H14O3)
3-Amino-4,7-dihydroxycoumarin (C12468, C9H7NO4)
8-Demethylnovobiocic acid (C20629, C21H19NO6)

[Substrate-product pairs]
3-Dimethylallyl-4-hydroxybenzoate / 8-Demethylnovobiocic acid (RC00162)
3-Amino-4,7-dihydroxycoumarin / 8-Demethylnovobiocic acid (RC00416)

[Pathways]
Novobiocin biosynthesis (map00401)
Metabolic pathways (map01100)
Biosynthesis of secondary metabolites (map01110)

[Enzymes]
8-demethylnovobiocic acid synthase (EC 6.3.1.15)

[Orthologs]
8-demethylnovobiocic acid synthase (novL, cloL, K12709)

[Cross-references]
RHEA: 36702
